Target family: Chitinases
Class: enzyme

Members:
chitinase acidic: CHIA (chitinase acidic)
chitinase 1: CHIT1 (chitinase 1)